H4C14 (histone cluster 2, H4a)
Signalling relations curated in SPIKE. Organism: Homo sapiens.

Member of: H4 (family)
Interacts with: TAF1 (IP) [PMID 16713569]; H2AX (IP) [PMID 20000738]